Compound: 4-O-beta-D-Glucopyranosyl-D-mannose
KEGG compound C02964

## Properties
Formula: C12H22O11
Exact mass: 342.1162
Mol weight: 342.30

## Reactions
Cellobiose <=> 4-O-beta-D-Glucopyranosyl-D-mannose (R01445, EC 5.1.3.11)

## Comment
Same as: G01630

## Cross-references
PubChem: 5879
ChEBI: 4174
NIKKAJI: J2.218.846A
